Pathway figure: Monocyte differentiation into macrophages versus dendritic cells
Paper: Monocyte‐Derived Dendritic Cells: An Updated View on an Old Concept. Elodie Segura, et al. Immunol Rev. 2025 Nov 16;336(1). PMC12620540, F1
Possible Homo sapiens genes, matched automatically to the figure's text: MAFB, ETV3, ETV6, AHR, IRF4, TNF, NCOR2, ZNF366, MAFF
Possible Mus musculus genes, matched automatically to the figure's text: Mafb, Etv3, Etv6, Ahr, Irf4, Tnf, Ncor2, Maff

Caption: Proposed model for monocyte differentiation into macrophages versus dendritic cells. Monocytes differentiate into macrophages by a default pathway promoted by the activation of mTORC1 and MAFB expression. Microbe sensing via TLRs activates mTORC1 and favors macrophage differentiation. Upon exposure to TNF, monocytes upregulate miR‐155, ETV3 and ETV6 which can actively repress MAFB expression thereby licensing monocytes for dendritic cell differentiation. The dendritic cell differentiation program is induced by the activation of AhR and IL‐4 signaling, resulting in the expression of IRF4. Retinoic acid can inhibit IRF4 expression in tumors and favor macrophage differentiation. Other transcription factors involved in dendritic cell differentiation include NCOR2, BLIMP‐1, ZNF366 and MAFF
